NAD(+) biosynthesis in Coprothermobacter proteolyticus (strain ATCC 35245 / DSM 5265 / OCM 4 / BT)

Class: Cofactor biosynthesis

Sub-pathway: deamido-NAD(+) from nicotinate D-ribonucleotide
Step 1 of 1: Probable nicotinate-nucleotide adenylyltransferase, gene nadD (COPRO5265_0545), UniProt B5Y804, EC 2.7.7.18
  nicotinate beta-D-ribonucleotide + ATP + H(+) = deamido-NAD(+) + diphosphate [RHEA:22860]
  Evidence for the pathway: by sequence model

Sub-pathway: NAD(+) from deamido-NAD(+) (ammonia route)
Step 1 of 1: NH(3)-dependent NAD(+) synthetase, gene nadE (COPRO5265_0809), UniProt B5Y8Q4, EC 6.3.1.5
  deamido-NAD(+) + NH4(+) + ATP = AMP + diphosphate + NAD(+) + H(+) [RHEA:21188]
  Evidence for the pathway: by sequence model
